M6pr (MGI:MGI:96904)
Organism: Mus musculus
Type: Gene Ontology causal activity model

Annotated activities:
- M6pr acts causally upstream of or within intracellular protein transport [author statement supported by traceable reference: PMID 11042173]
- M6pr acts causally upstream of or within secretion of lysosomal enzymes [direct assay: PMID 19710420]
Other statements:
- M6pr (located in endosome) [sequence orthology: PMID 15078902]
- M6pr (located in late endosome) [direct assay: PMID 12388596]